7-cyano-7-deazaguanine biosynthesis in Cupriavidus metallidurans (strain ATCC 43123 / DSM 2839 / NBRC 102507 / CH34) (Ralstonia metallidurans)

Class: Purine metabolism

Member: 7-cyano-7-deazaguanine synthase, gene queC (Rmet_2672), UniProt Q1LJY1, EC 6.3.4.20
  7-carboxy-7-carbaguanine + NH4(+) + 2 ATP => 7-cyano-7-carbaguanine + 2 AMP + 2 diphosphate + 2 H(+) [RHEA:27982]
  7-carboxy-7-carbaguanine + ATP + H(+) => 7-carboxyadenylyl-7-carbaguanine + diphosphate [RHEA:85175]
  7-carboxyadenylyl-7-carbaguanine + NH4(+) => 7-amido-7-carbaguanine + AMP + 2 H(+) [RHEA:85179]
  7-amido-7-carbaguanine + ATP => 7-iminomethyladenylyl-7-carbaguanine + diphosphate [RHEA:85183]
  7-iminomethyladenylyl-7-carbaguanine => 7-cyano-7-carbaguanine + AMP + H(+) [RHEA:85187]
  Cofactors: Zn(2+)
  Evidence for the pathway: by sequence model
